Organism: Homo sapiens

Complexes listed under this subunit:
[this subunit] x2 [PDB; PDB:9kns, PDB:5j8e]

Subunit: HOOK3